Candidate Homo sapiens genes, from OCR of the figure and alias matching: PIK3R5, PIK3R6, FOXO1, PRMT1, PIK3CB, PIK3R4, AKT1, AKT3, PIK3R3, AKT2, PIK3CA, PIK3CD, PIK3CG

Caption: Model of ER alpha nuclear export in breast cancer cells. A model of ER alpha nuclear export in breast cancer MCF-7 cells based on experimental evidence from our laboratory is shown. Estradiol-stimulated PI3K/Akt pathway leads to FKHR phosphorylation at Ser 256, thus triggering the associated export of FKHR/ER. Export of FKHR/ER removes the transcriptional repressor activity of FKHR and triggers DNA synthesis (Lombardi et al. ). This model is compatible with findings showing that methylation of ER alpha by PRMT1 tethers the receptor in cytoplasm of MCF-7 cells, where it recruits and activates Src, PI3-K and FAK (Le Romancer et al. )
Paper: Steroid signaling activation and intracellular localization of sex steroid receptors. Tiziana Giraldi, et al. J Cell Commun Signal. 2010 Dec;4(4):161-172. PMC2995128, F4
Pathway figure: ER alpha nuclear export in breast cancer cells
